ModelSEED biochemistry: compounds

alpha-acetyldigoxin (cpd45649): formula C43H66O15, charge 0, mass 822.985; SMILES CC(=O)O[C@H]1C[C@H](O[C@H]2[C@@H](O)C[C@H](O[C@H]3[C@@H](O)C[C@H](O[C@H]4CC[C@@]5(C)[C@H](CC[C@@H]6[C@@H]5C[C@@H](O)[C@]5(C)[C@@H](C7=CC(=O)OC7)CC[C@]65O)C4)O[C@@H]3C)O[C@@H]2C)O[C@H](C)[C@H]1O; InChIKey HWKJSYYYURVNQU-DXJNJSHLSA-N; MetaCyc CPD-22616
isopropyl beta-D-thiogalactopyranoside (cpd45650): formula C9H18O5S, charge 0, mass 238.298; SMILES CC(C)S[C@@H]1O[C@H](CO)[C@H](O)[C@H](O)[C@H]1O; InChIKey BPHPUYQFMNQIOC-NXRLNHOXSA-N; synonyms IPTG; isopropyl thiogalactoside; MetaCyc CPD-22527
enterobacterial common antigen-phosphatidylglycerol (cpd45651): formula C101H150N12O68PR2, charge -5; SMILES *C(=O)OC[C@@H](COP(=O)([O-])O[C@H]1O[C@H](CO)[C@@H](O[C@@H]2O[C@H](C(=O)[O-])[C@@H](O[C@H]3O[C@H](C)[C@H](NC(C)=O)[C@H](O[C@H]4O[C@H](CO)[C@@H](O[C@@H]5O[C@H](C(=O)[O-])[C@@H](O[C@H]6O[C@H](C)[C@H](NC(C)=O)[C@H](O[C@H]7O[C@H](CO)[C@@H](O[C@@H]8O[C@H](C(=O)[O-])[C@@H](O[C@H]9O[C@H](C)[C@H](NC(C)=O)[C@H](O[C@H]%10O[C@H](CO)[C@@H](O[C@@H]%11O[C@H](C(=O)[O-])[C@@H](O[C@H]%12O[C@H](C)[C@H](NC(C)=O)[C@H](O)[C@H]%12O)[C@H](O)[C@@H]%11NC(C)=O)[C@H](O)[C@H]%10NC(C)=O)[C@H]9O)[C@H](O)[C@@H]8NC(C)=O)[C@H](O)[C@H]7NC(C)=O)[C@H]6O)[C@H](O)[C@@H]5NC(C)=O)[C@H](O)[C@H]4NC(C)=O)[C@H]3O)[C@H](O)[C@@H]2NC(C)=O)[C@H](O)[C@H]1NC(C)=O)OC(*)=O; synonyms ECA phosphatidylglycerol; ECAPG; MetaCyc CPD-21605
ortho-nitrophenyl beta-D-glucopyranoside (cpd45654): formula C12H15NO8, charge 0, mass 301.252; SMILES O=[N+]([O-])c1ccccc1O[C@@H]1O[C@H](CO)[C@@H](O)[C@H](O)[C@H]1O; InChIKey KUWPCJHYPSUOFW-RMPHRYRLSA-N; synonyms 2-nitrophenyl beta-D-glucopyranoside; o-NPG; o-nitrophenyl beta-D-glucopyranoside; MetaCyc CPD-21655
gitaloxin (cpd45656): formula C42H64O15, charge 0, mass 808.959; SMILES C[C@H]1O[C@@H](O[C@H]2[C@@H](O)C[C@H](O[C@H]3[C@@H](O)C[C@H](O[C@H]4CC[C@@]5(C)[C@H](CC[C@@H]6[C@@H]5CC[C@]5(C)[C@@H](C7=CC(=O)OC7)[C@@H](OC=O)C[C@]65O)C4)O[C@@H]3C)O[C@@H]2C)C[C@H](O)[C@@H]1O; InChIKey GZZJHPZDXZCDDA-MBJUQXSJSA-N; MetaCyc CPD-22582
gitoxigenin 3-O-beta-D-quinovoside (cpd45657): formula C29H44O9, charge 0, mass 536.661; SMILES C[C@H]1O[C@@H](O[C@H]2CC[C@@]3(C)[C@H](CC[C@@H]4[C@@H]3CC[C@]3(C)[C@@H](C5=CC(=O)OC5)[C@@H](O)C[C@]43O)C2)[C@H](O)[C@@H](O)[C@@H]1O; InChIKey NPOLNOGRUIDOKL-GHMMGSMWSA-N; MetaCyc CPD-22622; reaction: UDP-quinovose + gitoxigenin <=> UDP + H+ + gitoxigenin 3-O-beta-D-quinovoside (rxn57232)
D-ethionine (cpd45659): formula C6H13NO2S, charge 0, mass 163.234; SMILES CCSCC[C@@H]([NH3+])C(=O)[O-]; InChIKey GGLZPLKKBSSKCX-RXMQYKEDSA-N; MetaCyc CPD-22822
N-formylglycine (cpd45662): formula C3H4NO3, charge -1, mass 102.069; SMILES O=CNCC(=O)[O-]; InChIKey UGJBHEZMOKVTIM-UHFFFAOYSA-M; synonyms 2-formamidoacetic acid; For-Gly-OH; formamidoacetic acid; formyl-Gly-OH; formylaminoacetic acid; formylglycine; MetaCyc CPD-25833
singlet oxygen (cpd45663): formula O, charge 0, mass 15.999; SMILES [O]; InChIKey QVGXLLKOCUKJST-UHFFFAOYSA-N; synonyms atomic oxygen; monooxygen; oxygen atom; photooxygen; MetaCyc CPD-23698
glucodigitoxigenin 3-O-beta-D-quinovoside (cpd45668): formula C35H54O13, charge 0, mass 682.804; SMILES C[C@H]1O[C@@H](O[C@H]2CC[C@@]3(C)[C@H](CC[C@@H]4[C@@H]3CC[C@]3(C)[C@@H](C5=CC(=O)OC5)CC[C@]43O)C2)[C@H](O)[C@@H](O)[C@@H]1O[C@@H]1O[C@H](CO)[C@@H](O)[C@H](O)[C@H]1O; InChIKey OQZGLOBKVNEEPK-KRGNJTNXSA-N; MetaCyc CPD-22592; reaction: UDP-glucose + digitoxigenin 3-O-beta-D-quinovoside <=> UDP + H+ + glucodigitoxigenin 3-O-beta-D-quinovoside (rxn60188)
benzyl alcohol-7-O-beta-D-glucopyranoside (cpd45670): formula C13H18O6, charge 0, mass 270.282; SMILES OC[C@H]1O[C@@H](OCc2ccccc2)[C@H](O)[C@@H](O)[C@@H]1O; InChIKey GKHCBYYBLTXYEV-UJPOAAIJSA-N; synonyms benzyl alcohol-7-O-beta-D-glucoside; MetaCyc CPD-23495
(6R)-6-hydroxysphingosine (cpd45671): formula C18H38NO3, charge 1, mass 316.503; SMILES CCCCCCCCCCCC[C@@H](O)/C=C/[C@@H](O)[C@@H]([NH3+])CO; InChIKey LUZYTSCABOWJAC-FUXYQIOVSA-O; synonyms (2S,3R,4E,6R)-2-amino-4-octadecene-1,3,6-triol; (4E)-6-hydroxysphing-4-enine; (6R)-6-hydroxy-4-sphingenine; 6R-hydroxysphing-4E-enine; MetaCyc CPD-22027; reaction: (6R)-6-hydroxysphingosine + 30-hydroxytriacontanoyl-CoA <=> CoA + H+ + N-(30-hydroxytriacontanoyl)-(6R)-6-hydroxysphingosine (rxn60050)
montanine (cpd45672): formula C17H20NO4, charge 1, mass 301.341; SMILES CO[C@H]1C=C2[C@H]3C[NH+](Cc4cc5c(cc43)OCO5)[C@H]2C[C@@H]1O; InChIKey MKYLOMHWHWEFCT-AJNGGQMLSA-O; synonyms (-)-montanine; Coccinin; MetaCyc CPD-1
fumaquinone (cpd45673): formula C17H18O5, charge 0, mass 302.326; SMILES C=C(C)C=Cc1c(O)cc2c(O)c(OC)c(C)c(O)c2c1O; InChIKey HAUZVZFIYIDUJD-UHFFFAOYSA-N; synonyms 5,7-dihydroxy-2-methoxy-3-methyl-6-(3-methylbut-2-enyl)naphthalene-1,4-dione; MetaCyc CPD-24065
(1R,2S)-N-methylephedrine (cpd45674): formula C11H18NO, charge 1, mass 180.269; SMILES C[C@@H]([C@H](O)c1ccccc1)[NH+](C)C; InChIKey FMCGSUUBYTWNDP-ONGXEEELSA-O; MetaCyc CPD-23424; reaction: S-Adenosyl-homocysteine + H+ + (1R,2S)-N-methylephedrine => S-Adenosyl-L-methionine + Ephedrine (rxn60491)
caldophexamine (cpd45676): formula C15H43N6, charge 5, mass 308.553; SMILES NCCC[NH2+]CCC[NH2+]CCC[NH2+]CCC[NH2+]CCC[NH3+]; InChIKey UJMCAHHGTKIXAU-UHFFFAOYSA-S; MetaCyc CPD-22711
2-methylcyclohexanone (cpd45678): formula C7H12O, charge 0, mass 112.171; SMILES CC1CCCCC1=O; InChIKey LFSAPCRASZRSKS-UHFFFAOYSA-N; MetaCyc CPD-25459
1-hydroxy-1-phenyl-2-butanone (cpd45679): formula C10H12O2, charge 0, mass 164.204; SMILES CCC(=O)C(O)c1ccccc1; InChIKey BTYLJLLMYNHHNC-UHFFFAOYSA-N; synonyms 1-hydroxy-1-phenylbutan-2-one; phenylbutOlon; MetaCyc CPD-23589
propyl 3-oxo-2-phenylbutanoate (cpd45680): formula C13H16O3, charge 0, mass 220.268; SMILES CCCOC(=O)C(C(C)=O)c1ccccc1; InChIKey XWTUIDWAWWNRKQ-UHFFFAOYSA-N; MetaCyc CPD-23627
isopropyl 4-chloroacetoacetate (cpd45681): formula C7H11ClO3, charge 0, mass 178.615; SMILES CC(C)OC(=O)CC(=O)CCl; InChIKey GSNGPDOWIOPXDR-UHFFFAOYSA-N; synonyms isopropyl 4-chloro-3-oxobutanoate; propan-2-yl 4-chloro-3-oxobutanoate; MetaCyc CPD-23555
propyl 2-acetylpentanoate (cpd45682): formula C10H18O3, charge 0, mass 186.25; SMILES CCCOC(=O)C(CCC)C(C)=O; InChIKey OKVLYKHNCDKUDU-UHFFFAOYSA-N; MetaCyc CPD-23616
hexanophenone (cpd45683): formula C12H16O, charge 0, mass 176.258; SMILES CCCCCC(=O)c1ccccc1; InChIKey MAHPVQDVMLWUAG-UHFFFAOYSA-N; synonyms 1-phenyl-1-hexanone; caprophenone; MetaCyc CPD-23539
propyl 2-methyl-3-oxobutanoate (cpd45684): formula C8H14O3, charge 0, mass 158.197; SMILES CCCOC(=O)C(C)C(C)=O; InChIKey UJMJTAJSYSSLGA-UHFFFAOYSA-N; MetaCyc CPD-23607
1-(2-chlorophenyl)-1-hydroxy-4-phenylbutan-2-one (cpd45686): formula C16H15ClO2, charge 0, mass 274.746; SMILES O=C(CCc1ccccc1)C(O)c1ccccc1Cl; InChIKey LVXGBMHCRLQVAM-UHFFFAOYSA-N; MetaCyc CPD-23597
4-methylcyclohexanone (cpd45687): formula C7H12O, charge 0, mass 112.171; SMILES CC1CCC(=O)CC1; InChIKey VGVHNLRUAMRIEW-UHFFFAOYSA-N; synonyms 4-methylcyclohexan-1-one; methyl-4 cyclohexanone-1; MetaCyc CPD-25460
2-hydroxy-1-(4-methoxyphenyl)-1-propanone (cpd45688): formula C10H12O3, charge 0, mass 180.203; SMILES COc1ccc(C(=O)C(C)O)cc1; InChIKey GTROJNGJJKJMDO-UHFFFAOYSA-N; synonyms (4-methoxyphenyl)(1-hydroxyethyl) ketone; 2-hydroxy-(4'-methoxy)-propiophenone; 2-hydroxy-1-(4-methoxyphenyl)propan-1-one; MetaCyc CPD-23591
3-methylcyclohexanone (cpd45689): formula C7H12O, charge 0, mass 112.171; SMILES CC1CCCC(=O)C1; InChIKey UJBOOUHRTQVGRU-UHFFFAOYSA-N; synonyms 3-methylcyclohexan-1-one; methyl-3 cyclohexanone-1; MetaCyc CPD-23641
benzoyl isopropanol (cpd45690): formula C10H12O2, charge 0, mass 164.204; SMILES CC(C)(O)C(=O)c1ccccc1; InChIKey XMLYCEVDHLAQEL-UHFFFAOYSA-N; synonyms 2-hydroxy-2-methyl-1-phenylpropan-1-one; 2-hydroxy-2-methylpropiophenone; MetaCyc CPD-23585
methyl 2-methyl-3-oxohexanoate (cpd45691): formula C8H14O3, charge 0, mass 158.197; SMILES CCCC(=O)C(C)C(=O)OC; InChIKey WSHHRAFOJRISDH-UHFFFAOYSA-N; synonyms 2-methyl-3-oxo-hexanoic acid methyl ester; MetaCyc CPD-23618
ethyl benzylpyruvate (cpd45692): formula C12H14O3, charge 0, mass 206.241; SMILES CCOC(=O)C(=O)CCc1ccccc1; InChIKey STPXIOGYOLJXMZ-UHFFFAOYSA-N; synonyms ethyl 2-oxo-4-phenyl-butanoate; ethyl 2-oxo-4-phenylbutyrate; MetaCyc CPD-23543
2-methylpropyl 2-methyl-3-oxobutanoate (cpd45693): formula C9H16O3, charge 0, mass 172.224; SMILES CC(=O)C(C)C(=O)OCC(C)C; InChIKey DSYKBORERZXQAM-UHFFFAOYSA-N; MetaCyc CPD-23609
butyrophenone (cpd45694): formula C10H12O, charge 0, mass 148.204; SMILES CCCC(=O)c1ccccc1; InChIKey FFSAXUULYPJSKH-UHFFFAOYSA-N; synonyms 1-phenylbutan-1-one; MetaCyc CPD-23535
3-methyl-2,4-pentanedione (cpd45695): formula C6H10O2, charge 0, mass 114.144; SMILES CC(=O)C(C)C(C)=O; InChIKey GSOHKPVFCOWKPU-UHFFFAOYSA-N; synonyms 3-methylpentane-2,4-dione; methylacetylacetone; MetaCyc CPD-23603
2-methylcyclopentanone (cpd45696): formula C6H10O, charge 0, mass 98.144; SMILES CC1CCCC1=O; InChIKey ZIXLDMFVRPABBX-UHFFFAOYSA-N; MetaCyc CPD-25461
benzylacetone (cpd45697): formula C10H12O, charge 0, mass 148.204; SMILES CC(=O)CCc1ccccc1; InChIKey AKGGYBADQZYZPD-UHFFFAOYSA-N; synonyms 4-phenyl-2-butanone; 4-phenylbutan-2-one; MetaCyc CPD-23645
1-(1-hydroxycyclohexyl)ethanone (cpd45698): formula C8H14O2, charge 0, mass 142.197; SMILES CC(=O)C1(O)CCCCC1; InChIKey JKAKPUWJSRMKFH-UHFFFAOYSA-N; synonyms 1-acetylcyclohexanol; hydroxycyclohexyl methyl ketone; MetaCyc CPD-23587
2-methylpropyl 2-benzyl-3-oxobutanoate (cpd45699): formula C15H20O3, charge 0, mass 248.321; SMILES CC(=O)C(Cc1ccccc1)C(=O)OCC(C)C; InChIKey LQRAXXUDIQYICR-UHFFFAOYSA-N; MetaCyc CPD-23620
2-chloroacetophenone (cpd45700): formula C8H7ClO, charge 0, mass 154.596; SMILES O=C(CCl)c1ccccc1; InChIKey IMACFCSSMIZSPP-UHFFFAOYSA-N; synonyms 2-chloro-1-phenylethanone; omega-chloroacetophenone; phenacyl chloride; MetaCyc CPD-23553
methyl 2-acetylpentanoate (cpd45701): formula C8H14O3, charge 0, mass 158.197; SMILES CCCC(C(C)=O)C(=O)OC; InChIKey KSSHPPPOAMTFQG-UHFFFAOYSA-N; synonyms methyl 2-propylacetoacetate; MetaCyc CPD-23614
valerophenone (cpd45702): formula C11H14O, charge 0, mass 162.231; SMILES CCCCC(=O)c1ccccc1; InChIKey XKGLSKVNOSHTAD-UHFFFAOYSA-N; synonyms 1-phenylpentan-1-one; butyl phenyl ketone; pentanophenone; MetaCyc CPD-23537
methyl-2-methylacetoacetate (cpd45703): formula C6H10O3, charge 0, mass 130.143; SMILES COC(=O)C(C)C(C)=O; InChIKey NDTWZHURUDSPQV-UHFFFAOYSA-N; synonyms methyl 2-methyl-3-oxobutanoate; methyl 2-methyl-3-oxobutyrate; MetaCyc CPD-23605
decan-4-one (cpd45704): formula C10H20O, charge 0, mass 156.267; SMILES CCCCCCC(=O)CCC; InChIKey MKJDUHZPLQYUCB-UHFFFAOYSA-N; synonyms 4-decanone; hexyl propyl ketone; propyl hexyl ketone; MetaCyc CPD-22637; reaction: NADPH + O2 + H+ + decan-4-one => H2O + NADP + hexyl butanoate (rxn59566)
alpha-pyridoin (cpd45705): formula C12H10N2O2, charge 0, mass 214.223; SMILES O=C(c1ccccn1)C(O)c1ccccn1; InChIKey ZKBDAJDDDOIASC-UHFFFAOYSA-N; synonyms 2-hydroxy-1,2-di-2-pyridylethanone; MetaCyc CPD-23595
a nascent peptidoglycan with (L-alanyl-gamma-D-glutamyl-meso-2,6-diaminopimeloyl-D-methionine) tetrapeptide (cpd45706): formula C94H150N7O27P2RS, charge -4; SMILES *O[C@H]1[C@H](O)[C@@H](NC(C)=O)[C@H](O[C@H]2[C@H](O[C@H](C)C(=O)N[C@@H](C)C(=O)N[C@H](CCC(=O)N[C@@H](CCC[C@@H]([NH3+])C(=O)[O-])C(=O)N[C@H](CCSC)C(=O)[O-])C(=O)[O-])[C@@H](NC(C)=O)[C@@H](OP(=O)([O-])OP(=O)([O-])OC/C=C(/C)CC/C=C(/C)CC/C=C(/C)CC/C=C(/C)CC/C=C(/C)CC/C=C(/C)CC/C=C(/C)CC/C=C(/C)CC/C=C(\C)CC/C=C(\C)CCC=C(C)C)O[C@@H]2CO)O[C@@H]1CO; MetaCyc CPD-23433; reaction: D-Methionine + CPD-17926 <=> D-Alanine + a nascent peptidoglycan with (L-alanyl-gamma-D-glutamyl-meso-2,6-diaminopimeloyl-D-methionine) tetrapeptide (rxn57227)
galactoflavin (cpd45707): formula C18H22N4O7, charge 0, mass 405.386; SMILES Cc1cc2nc3c(=O)[nH]c(=O)nc-3n(C[C@H](O)[C@@H](O)[C@@H](O)[C@H](O)CO)c2cc1C; InChIKey RPADDAUXKBBASM-MXYBEHONSA-N; MetaCyc CPD-22503